Text mining of the figure suggests these Homo sapiens genes: SMAD5, SMAD1, SOST, RUNX2, LRP6, LRP5

Caption: Summary of the bone morphogenetic protein (BMP) and growth and differentiation factor (GDF) signaling pathway and mutations causing connective tissue and skeletal disorders. The BMP signaling pathway is activated by extracellular ligands, such as BMPs and GDFs, through binding to type I (BMPRI) and type II (BMPRII) receptor complexes. Extracellular antagonists, such as noggin, can block ligand–receptor binding and pathway activation. Smad (shown) and non-Smad (not shown) mechanisms mediate BMP signal transduction to regulate transcriptional target genes, including sclerostin (SOST), a Wnt pathway inhibitor. Key components of the BMP pathway are shown to illustrate positions at which gene mutations act to cause specific human connective tissue and skeletal syndromes. Cross talk with the Wnt pathway is also shown. Specific disorders and their gene mutations (in parentheses), as discussed in text and , are shaded in yellow if the mutation enhances pathway signaling or in red if the pathway has diminished activation. White boxes indicate disorders for which the BMP pathway is either not directly affected or the functional consequence of the mutation is unknown. BDA2, Brachydactyly type A2; BDC, brachydactyly type C; AMDH, acromesomelic dysplasia Hunter–Thompson type; AMDG, acromesomelic dysplasia Grebe type; FOP, fibrodysplasia ossificans progressiva; VBD, Van Buchem disease.
Paper: TGF-β Family Signaling in Connective Tissue and Skeletal Diseases. Elena Gallo MacFarlane, et al. Cold Spring Harb Perspect Biol. 2017 Nov;9(11):a022269. PMC5666637, F3
Pathway figure: Summary of the bone morphogenetic protein (BMP) and growth and differentiation factor (GDF) signaling pathway and mutations causing connective tissue and skeletal disorders
